Organism: Homo sapiens
Source: DEPOD

Protein substrates and sites (4):
- CFL1 (cofilin 1): Ser-3 (in vitro and in vivo); PMID 11832213, 14531860
- CORO1B (coronin 1B): Ser-2 (in vitro and in vivo); PMID 17350576
- DSTN (destrin, actin depolymerizing factor): Ser-3 (in vitro and in vivo); PMID 11832213
- LIMK1 (LIM domain kinase 1): Thr-508 RKKRYtVVGNP (in vitro); PMID 15660133

Phosphatase: SSH1 (slingshot protein phosphatase 1)
